Organism: Homo sapiens

Complexes listed under this subunit:
- [this subunit] x2 [PDB; PDB:3a60, PDB:7n91, PDB:4rlo, PDB:7n93]

Subunit: RPS6KB1